# IL2RB
Organism: Homo sapiens
Protein name: Interleukin-2 receptor subunit beta

Ligands in cell-cell communication lists:
- IL15 (Interleukin-15): listed by Baccin 2019 (via LIANA), CellCall (via LIANA), CellTalkDB, ConnectomeDB2025, Guide to Pharmacology (via LIANA), HPMR (via LIANA), LRdb, NicheNet v1, NicheNet v2, OmniPath ligrecextra, Pavlicev 2017, Qiao 2014, Ramilowski 2015, connectomeDB2020, iTALK; secreted ligand; literature supported; stimulation; cytokine; PMID 15265897, 8026467, 9176231, 8178155, 10903799, 25416956, 16189514, 23104097, 19710453
- IL2 (Interleukin-2): listed by Baccin 2019 (via LIANA), CellCall (via LIANA), CellTalkDB, ConnectomeDB2025, Guide to Pharmacology (via LIANA), HPMR (via LIANA), LRdb, NicheNet v1, NicheNet v2, OmniPath ligrecextra, Pavlicev 2017, Qiao 2014, Ramilowski 2015, connectomeDB2020, iTALK; secreted ligand; literature supported; stimulation; cytokine; PMID 15265897, 11035066, 8049354, 2487683, 3108674, 16477002, 22446627, 3095922, 15933202, 8260650, 3116143, 15178252, 3098894, 8006584, 8568232, 16293754, 1940342, 28405498
- IL1RN (Interleukin-1 receptor antagonist protein): listed by Guide to Pharmacology (via LIANA), OmniPath ligrecextra; inhibition
- IL4 (Interleukin-4): listed by ConnectomeDB2025; inferred from the human pair; PMID 11035066
- IL9 (Interleukin-9): listed by ConnectomeDB2025; inferred from the human pair; PMID 11035066
- L-Fucose: listed by MetaLinksDB; metabolite binding; score 800
- PIK3CB (Phosphatidylinositol 4,5-bisphosphate 3-kinase catalytic subunit beta isoform): listed by NicheNet v1; predicted
- Polyethylene glycol: listed by MetaLinksDB; metabolite binding; score 800